Pattern-recognition receptors (PRRs) and signaling pathways that lead to differentiation of antifungal T helper (Th) cells
Adaptive Immunity to Fungi. Marcel Wüthrich, et al. Annu Rev Immunol. ;30:115-148. PMC3584681, Figure 2

Pattern-recognition receptors (PRRs) and signaling pathways that lead to differentiation of antifungal T helper (Th) cells. Recognition of fungal pathogen-associated molecular patterns (PAMPs) is mediated by Toll-like receptors (TLRs) and C-type lectin receptors (CLRs). The binding of fungi or β-glucan to Dectin-1 recruits SYK to the two phosphorylated receptors, which leads to the formation of a complex involving BCL10, Card9, and MALT1 (BCM). This results in the release of NF-κB, consisting of either p65-p50 or REL-p50 dimers, into the nucleus (). Syk activation also induces the noncanonical NF-κB pathway mediated by NF-κB-inducing kinase (NIK) and the nuclear translocation of p52-RELB dimers. Dectin-1 enhances TLR2- and TLR4-induced cytokines in a Syk-independent manner through the serine/threonine protein kinase RAF1 by Ras proteins, which leads to the phosphorylation of p65 (). These pathways lead to the production of, among other cytokines, IL-6 and IL-23, which induce Th17, and IL-12, which induces Th1. Dectin-1 recognition of Candidas albicans can also activate the NLRP3 inflammasome through a mechanism that involves Syk, ROS, and potassium efflux (). Fungus-induced pro-IL-1β is cleaved by active caspase-1 to bioactive IL-1β to favor Th17 development. Dectin-2 activation leads to FcR-γ-dependent recruitment and phosphorylation of Syk and activated NF-κB and MAPKs (p38, JNK, and Erk) (). Card9 is required for the activation of NF-κB and production of cytokines that lead to Th17 cell differentiation. However, MAPK activation that occurs independent of Card9 does not lead to cytokine production (). Recognition of α-mannose in Malassezia species by Mincle activates the FcRγ-Syk-Card9 pathway and translocates NF-κB into the nucleus to induce the activation of proinflammatory cytokines (). Asterisk denotes that, although fungal PAMPs have not been shown to induce a distinct Th subset by this pathway, the mycobacterial cord factor and its synthetic analog are potent adjuvants for the differentiation of Mincle-induced Th1 and Th17 cells (). The mannose receptor (MR) lacks a classical signaling motif in its short cytoplasmic tail, but it induces proinflammatory cytokines that have been implicated in Th17 and Th1 differentiation (). Although MR-dependent triggering of human memory T cells produced IL-17, further studies with naive T cells will be necessary to demonstrate the role of the MR in Th17 cell differentiation (). MyD88 is critical for the signaling of TLR2 and TLR4. Upon stimulation with phospholipomannan and O-linked mannan, TLR2 and TLR4, respectively, induce proinflammatory signals through the MAL-MyD88-mediated NF-κB and MAPK pathways (). TLR2 signaling is thought to generate weaker proinflammatory signals but to induce strong stimulation of TGF-β and IL-10 that induces Treg cells (, ). In addition, TLR4 triggers the MyD88-independent, TRIF-dependent signaling pathway via TRAM and IRF3 to induce type I IFNs.

Automatic matches of the figure's words to Homo sapiens gene names (unchecked): MYD88, MAL, BCL10, UNK, CARD9, IRF3, NLRP3, RELB, IL1B, TH
